STF-118804
Homo sapiens, Comparative Toxicogenomics Database, MeSH C000593977

Interactions in context:
- STF-118804 inhibits the reaction [Resveratrol results in increased expression of BRCA1 protein] (PMID 25533949)
- STF-118804 inhibits the reaction [Resveratrol results in increased expression of FOXO3 protein] (PMID 25533949)
- STF-118804 inhibits the reaction [Resveratrol results in increased expression of NAMPT protein] (PMID 25533949)
- STF-118804 inhibits the reaction [Resveratrol results in increased expression of SESN2 protein] (PMID 25533949)
- STF-118804 inhibits the reaction [Resveratrol results in increased expression of SIRT6 protein] (PMID 25533949)
